MNXR196441: reaction in the MetaNetX namespace

Reaction: (1R)-1,4,5,10-tetrahydrophenazine-1-carboxylate (MNXM1368518) = (1R,10aS)-1,4,10,10a-tetrahydrophenazine-1-carboxylate (MNXM162325)
Mass and charge balanced.
Compounds:
- (1R)-1,4,5,10-tetrahydrophenazine-1-carboxylate (MNXM1368518; chebi:132005), C13H11N2O2, charge -1, SMILES O=C([O-])[C@@H]1C=CCC2=C1NC1=C(C=CC=C1)N2
- (1R,10aS)-1,4,10,10a-tetrahydrophenazine-1-carboxylate (MNXM162325; chebi:131981), C13H11N2O2, charge -1, SMILES O=C([O-])[C@@H]1C=CCC2=NC3=C(C=CC=C3)N[C@H]21

The same reaction in each source database:
- KEGG R11571: (1R,10aS)-1,4,10,10a-Tetrahydrophenazine-1-carboxylate <=> (1R)-1,4,5,10-Tetrahydrophenazine-1-carboxylate
- MetaCyc RXN-17692: (1R,10aS)-1,4,10,10a-tetrahydrophenazine-1-carboxylate <=> (1R)-1,4,5,10-tetrahydrophenazine-1-carboxylate
- Rhea 49944: (1R,10aS)-1,4,10,10a-tetrahydrophenazine-1-carboxylate = (1R)-1,4,5,10-tetrahydrophenazine-1-carboxylate
